# ZNF304
Organism: Homo sapiens
Identifier: Q9HCX3
Protein name: Zinc finger protein 304

Regulation collected from pathway and interaction resources:
1. MYC (Myc proto-oncogene protein) induces transcription of ZNF304 [DoRothEA-A, HTRI, HTRIdb, RegNetwork, TRED, DoRothEA confidence A; PMID 12747840]

Intercellular roles and location: intracellular